Ortholog: archaeal type IV pilus assembly protein PilA
KEGG ortholog K23255
Symbol: pilA

## Functional classification
  KEGG Orthology (KO) > Not Included in Pathway or Brite > Unclassified: signaling and cellular processes > Cell motility

## Cross-references
  COG: COG3430

## References
  Esquivel RN et al. Novel archaeal adhesion pilins with a conserved N terminus. J Bacteriol 195:3808-18 (2013) PMID:23794623
